(Gal)2 (GalNAc)1 (Glc)1 (GlcNAc)1
KEGG glycan G12312

Properties
Mass: 910.8
Composition: (Gal)2 (GalNAc)1 (Glc)1 (GlcNAc)1

Cross-references
CCSD
GlyTouCan: G10528MR
JCGGDB: JCGG-STR015948
